Lipopolysaccharide Biosynthesis Recycling in Escherichia coli W
Subsystem of iWFL_1372, a genome-scale metabolic model of Escherichia coli W. It holds 2 reactions and 6 genes.

1. Phosphoethanolamine lipid IVa transport via vector periplasm to extracellular (ENLIPIDAt1ex)
   Periplasmic lipid A binding protein + 1' Phosphoethanolamin lipidIVa => 1' Phosphoethanolamin lipidIVa  (periplasm)
   Genes: (lptB and ybgC and ybgE) or (lptB and ybgC and ybgE and lptC)

2. Phosphoethanolamine lipid IVa transport via vector periplasm to extracellular (ENLIPIDAt2ex)
   1' Phosphoethanolamin lipidIVa [periplasm] => Periplasmic lipid A binding protein [periplasm] + 1' Phosphoethanolamin lipidIVa [extracellular space]
   Genes: azoR and yggC